A tailoring enzyme of natural product biosynthesis.

Organism: Penicillium soppii
Cofactors: Heme, Fe

Reaction 1: oxidation. catalyzes three-step oxidations at the C-4 methyl group to carboxylic acid to yield soppiline C
  C/C=C(\C)CCCCCCC/C=C\C=C\C=C/Cc1cc(O)cc(O)c1 => C/C=C(/CCCCCCC/C=C\C=C\C=C/Cc1cc(O)cc(O)c1)C(=O)O
  reaction SMARTS: [#6:1]\[#6:2]=[#6:3](/[#6:26])-[#6:4]-[#6:5]-[#6:6]-[#6:7]-[#6:8]-[#6:9]-[#6:10]\[#6:11]=[#6:12]/[#6:13]=[#6:14]/[#6:15]=[#6:16]\[#6:17]-[c:18]1[c:19][c:20](-[#8:21])[c:22][c:23](-[#8:24])[c:25]1>>[#6:1]\[#6:2]=[#6:3](\[#6:4]-[#6:5]-[#6:6]-[#6:7]-[#6:8]-[#6:9]-[#6:10]\[#6:11]=[#6:12]/[#6:13]=[#6:14]/[#6:15]=[#6:16]\[#6:17]-[c:18]1[c:19][c:20](-[#8:21])[c:22][c:23](-[#8:24])[c:25]1)-[#6:26](-[#8])=[O]
  Rhea 66944
  evidence: Heterologous expression; doi:10.1039/c9ob00807a

References: doi:10.1039/c9ob00807a

The enzyme is PspC, Cytochrome P450 (MITE MITE0000151; uniprot P0DUK3).